MNXR146373: Salicylate synthase

Reaction: pyruvate + salicylate = isochorismate
Mass and charge balanced.
Compounds:
- pyruvate (MNXM23; chebi:15361), C3H3O3, charge -1, SMILES CC(=O)C(=O)[O-]
- salicylate (MNXM730078; chebi:30762), C7H5O3, charge -1, SMILES O=C([O-])C1=C(O)C=CC=C1
- isochorismate (MNXM799; chebi:29780), C10H8O6, charge -2, SMILES C=C(O[C@H]1C=CC=C(C(=O)[O-])[C@@H]1O)C(=O)[O-]
EC numbers: 4.1.99; 4.2.99.21 (isochorismate lyase)

The same reaction in each source database:
- BiGG SALSYN (Salicylate synthase): Pyruvate + Salicylate = Isochorismate
- KEGG R06602 (isochorismate pyruvate-lyase (salicylate-forming)): Isochorismate <=> Salicylate + Pyruvate
- MetaCyc RXN-1981: isochorismate => salicylate + pyruvate
- Rhea 27874: isochorismate = salicylate + pyruvate
- SABIO-RK 6177: Isochorismate = Pyruvate + Salicylate
- ModelSEED rxn04454 (isochorismate pyruvate-lyase (salicylate-forming); R06602; isochorismate lyase; isochorismate pyruvate lyase; pyochelin biosynthetic protein PchB; salicylate biosynthesis protein pchB): Isochorismate = Pyruvate + SALC
- VMH SALCS2: Isochorismate => Pyruvate + Salicylic acid, o-Hydroxybenzoic acid
